Organism: Homo sapiens

Regulation collected from pathway and interaction resources:
E2F4 (Transcription factor E2F4) regulates transcription of [this gene product] [HTRIdb; PMID 17531812]

Intercellular roles and location: ecm, intracellular, receptor, secreted

Target: PKDCC
Identifier: Q504Y2
Protein name: Extracellular tyrosine-protein kinase PKDCC